# Tovinontrine (USAN/INN)
KEGG drug D12203

[Properties]
* Formula: C21H26N6O2
* Exact mass: 394.2117
* Mol weight: 394.47

[Efficacy]
* Phosphodiesterase 9 inhibitor

[Targets]
* PDE9

[Pathways of the targets]
* Purine metabolism (hsa00230)

[Classification]
* Target-based classification of drugs > Enzymes > Hydrolases (EC3) > Phosphodiesterases > PDE9

[Comment]
* Treatment of sickle cell disease and beta thalassemia

[Cross-references]
* CAS: 2062661-53-2
* PubChem: 497620616
